Organism: Homo sapiens
Source: UniProt location, location

Members (53):
ANG, C9orf72, CASC3, CSDE1, DAZAP2, DDX3X, DHX36, EIF2S1, EIF3B, EIF4A1, EIF4E, EIF4G1, ELAVL1, ENDOV, FMR1, FXR1, G3BP1, G3BP2, HABP4, HIPK2, IGF2BP1, IGF2BP2, IGF2BP3, L1RE1, LARP4, LIN28A, LSM14A, MCRIP1, MCRIP2, MOV10, NANOS3, NUFIP2, NXF1, PABPC1, PARP12, PKP1, PRRC2C, RBPMS, RBPMS2, RNF135, TARDBP, TIA1, TIAL1, TRIM21, TRIM25, UBAP2L, USP5, VCP, YTHDF1, YTHDF2
YTHDF3, ZFAND1, ZNFX1

Category: Stress granule